GMCSF-mediated signaling events
Source: NCI Pathway Interaction Database, through Pathway Commons. Organism: Homo sapiens.
Genes (40): CCL2, CISH, CSF2, CSF2RA, CSF2RB, DAPP1, FOS, GAB2, GRB2, HRAS, IKBKB, INPP5D, IRF8, JAK2, KRAS, LYN, MAP2K1, MAP2K2, MAPK1, MAPK3, NRAS, OSM, PIK3CA, PIK3R1, PIM1, PLEKHA1, PLEKHA2, PRKACA, PRKACB, PRKACG, PTPN11, RAF1, SHC1, SOS1, STAT1, STAT3, STAT5A, STAT5B, SYK, YWHAZ
Small molecules (3): Ca ++; GTP; sphingosine 1-phosphate
These relations were computed from reaction records, so a cited paper may support only one of the underlying steps.

Binary relations derived from the pathway's reactions:
Ca ++ affects MAPK1, MAPK3 [PMID 1330321, 7898932, 7992057, 8223433, 8226933, 8248196 and 72 more].
GTP affects MAPK1, MAPK3 [PMID 1330321, 7898932, 7992057, 8223433, 8226933, 8248196 and 68 more]; RAF1 [PMID 1386920, 1639773, 1708096, 1990291, 1996324, 7758431 and 48 more].
sphingosine 1-phosphate affects MAPK1, MAPK3 [PMID 1330321, 7898932, 7992057, 8223433, 8226933, 8248196 and 71 more].
CSF2 changes the state of DAPP1 [PMID 7556092, 8643691, 9111325, 9824312, 9891043, 10499514 and 8 more]; HRAS, KRAS, NRAS [PMID 1371879, 1377053, 1569084, 1604323, 1721591, 1898771 and 110 more]; MAPK1, MAPK3 [PMID 1330321, 7898932, 7992057, 8223433, 8226933, 8248196 and 69 more]; PLEKHA1, PLEKHA2 [PMID 7556092, 8643691, 9111325, 9824312, 9891043, 10499514 and 7 more]; PRKACA, PRKACB, PRKACG [PMID 10949031, 16437163]; STAT3 [PMID 8631962, 12032860]; STAT5A, STAT5B [PMID 7537213, 7720707, 8197455, 8665850, 8671609, 8977232 and 7 more].
Each of CSF2RA, CSF2RB changes the state of DAPP1 [PMID 7556092, 8643691, 9111325, 9824312, 9891043, 10499514 and 8 more]; HRAS, KRAS, NRAS [PMID 1371879, 1377053, 1569084, 1604323, 1721591, 1898771 and 110 more]; PLEKHA1, PLEKHA2 [PMID 7556092, 8643691, 9111325, 9824312, 9891043, 10499514 and 7 more]; STAT5A, STAT5B [PMID 7537213, 7720707, 8197455, 8665850, 8671609, 8977232 and 6 more].
GAB2 changes the state of HRAS [PMID 1460037, 1532814, 1549362, 1604323, 1652056, 2116237 and 74 more]; KRAS [PMID 1460037, 1532814, 1604323, 7898932, 8223433, 8479536 and 18 more]; NRAS [PMID 1460037, 1532814, 1604323, 7898932, 8223433, 8479536 and 14 more].
GRB2 changes the state of HRAS [PMID 1371879, 1377053, 1379346, 1460037, 1532814, 1549362 and 247 more]; KRAS [PMID 1371879, 1377053, 1460037, 1532814, 1569084, 1604323 and 143 more]; NRAS [PMID 1371879, 1377053, 1379346, 1460037, 1532814, 1569084 and 142 more].
HRAS changes the state of RAF1 [PMID 1386920, 1639773, 1708096, 1990291, 1996324, 7758431 and 49 more].
INPP5D changes the state of DAPP1 [PMID 1374684, 1381348, 2466336, 2833705, 7543144, 7556092 and 131 more]; PLEKHA1, PLEKHA2 [PMID 7556092, 8643691, 8723348, 8769125, 9111325, 9660833 and 21 more].
JAK2 changes the state of DAPP1 [PMID 1374684, 1381348, 2466336, 2833705, 7543144, 7556092 and 131 more]; HRAS, NRAS [PMID 1371879, 1377053, 1569084, 1604323, 1721591, 1898771 and 152 more]; KRAS [PMID 1371879, 1377053, 1569084, 1604323, 1721591, 1898771 and 156 more]; MAPK1 [PMID 1330321, 1883394, 7651428, 7898932, 7992057, 8125934 and 918 more]; MAPK3 [PMID 1330321, 1835084, 1883394, 7535768, 7651428, 7687743 and 1053 more]; PLEKHA1, PLEKHA2 [PMID 7556092, 8643691, 9111325, 9824312, 9891043, 10499514 and 7 more]; STAT1 [PMID 1281555, 7510216, 7512451, 7514165, 7521688, 7537214 and 187 more]; STAT3 [PMID 7510216, 7512451, 7521688, 7574495, 7722452, 8140422 and 466 more]; STAT5A [PMID 7521688, 7537213, 7608147, 7720707, 7744007, 8197455 and 182 more]; STAT5B [PMID 7521688, 7537213, 7608147, 7720707, 7744007, 8197455 and 51 more].
Each of KRAS, NRAS changes the state of RAF1 [PMID 1386920, 1639773, 1708096, 1990291, 1996324, 7758431 and 45 more].
MAP2K1 changes the state of MAPK1 [PMID 1330321, 1381507, 3287375, 7559390, 7651428, 7898932 and 983 more]; MAPK3 [PMID 1330321, 1381507, 1835084, 3287375, 7535768, 7559390 and 1109 more].
MAP2K2 changes the state of MAPK1 [PMID 1330321, 1381507, 3287375, 7559390, 7651428, 7898932 and 154 more]; MAPK3 [PMID 1330321, 1381507, 1835084, 3287375, 7535768, 7559390 and 1099 more].
PRKACA changes the state of CSF2, CSF2RA, JAK2 [PMID 9389692, 10477722, 10949031, 16437163].
Each of PRKACB, PRKACG changes the state of CSF2, CSF2RA, JAK2 [PMID 9389692, 10477722, 16437163].
PTPN11 changes the state of HRAS [PMID 1371879, 1377053, 1549362, 1569084, 1604323, 1652056 and 177 more]; KRAS [PMID 1371879, 1377053, 1569084, 1604323, 1721591, 1898771 and 122 more]; NRAS [PMID 1371879, 1377053, 1569084, 1604323, 1721591, 1898771 and 118 more].
RAF1 changes the state of MAP2K1 [PMID 1330321, 7565670, 7565795, 7706312, 7731720, 7731726 and 200 more]; MAP2K2 [PMID 7565670, 7565795, 7706312, 7731720, 7760801, 7760835 and 78 more]; MAPK1, MAPK3 [PMID 1330321, 3287375, 7898932, 7992057, 8223433, 8226933 and 103 more].
SHC1 changes the state of DAPP1 [PMID 1374684, 1381348, 2466336, 2833705, 7543144, 7556092 and 131 more]; HRAS [PMID 1371879, 1377053, 1379346, 1460037, 1532814, 1549362 and 245 more]; KRAS [PMID 1371879, 1377053, 1460037, 1532814, 1569084, 1604323 and 135 more]; NRAS [PMID 1371879, 1377053, 1460037, 1532814, 1569084, 1604323 and 131 more]; PLEKHA1, PLEKHA2 [PMID 7556092, 8643691, 9111325, 9824312, 9891043, 10499514 and 7 more].
SOS1 changes the state of HRAS [PMID 1371879, 1377053, 1379346, 1460037, 1532814, 1549362 and 261 more]; KRAS [PMID 1371879, 1377053, 1460037, 1532814, 1569084, 1604323 and 153 more]; NRAS [PMID 1371879, 1377053, 1460037, 1532814, 1569084, 1604323 and 150 more].
CSF2 controls phosphorylation of MAPK1, MAPK3 [PMID 1330321, 7898932, 7992057, 8223433, 8226933, 8248196 and 68 more]; STAT1, STAT3 [PMID 8631962, 12032860]; STAT5A, STAT5B [PMID 7537213, 7720707, 8671609, 8977232, 9389692, 11238105 and 2 more].
Each of CSF2RA, CSF2RB controls phosphorylation of STAT1, STAT3 [PMID 8631962, 12032860]; STAT5A, STAT5B [PMID 7537213, 7720707, 8671609, 8977232, 9389692, 11238105 and 2 more].
GRB2 controls phosphorylation of MAPK1, MAPK3 [PMID 1330321, 7898932, 7992057, 8223433, 8226933, 8248196 and 72 more].
JAK2 controls phosphorylation of STAT1 [PMID 1281555, 7514165, 7537214, 7690989, 8156998, 8164674 and 158 more]; STAT3 [PMID 7722452, 8626374, 8631962, 8782827, 9038232, 9153303 and 435 more]; STAT5A [PMID 7537213, 7720707, 8671609, 8977232, 9153303, 9389692 and 147 more]; STAT5B [PMID 7537213, 7720707, 8671609, 8977232, 9153303, 9389692 and 15 more].
MAP2K1 controls phosphorylation of MAPK1 [PMID 1330321, 1381507, 7559390, 7651428, 7898932, 7992057 and 938 more]; MAPK3 [PMID 1330321, 1381507, 1835084, 7535768, 7559390, 7651428 and 1060 more].
MAP2K2 controls phosphorylation of MAPK1 [PMID 1330321, 1381507, 7559390, 7651428, 7898932, 7992057 and 110 more]; MAPK3 [PMID 1330321, 1381507, 1835084, 7535768, 7559390, 7651428 and 1059 more].
Each of PRKACA, PRKACB, PRKACG controls phosphorylation of CSF2RB [PMID 9389692, 10477722, 10949031, 16437163].
RAF1 controls phosphorylation of MAP2K1 [PMID 1330321, 7706312, 7731720, 7731726, 7760835, 7898932 and 163 more]; MAP2K2 [PMID 7706312, 7731720, 7760835, 7898932, 8223433, 8607979 and 39 more]; MAPK1, MAPK3 [PMID 1330321, 7898932, 7992057, 8223433, 8226933, 8248196 and 70 more].
Each of SHC1, SOS1, STAT1, YWHAZ controls phosphorylation of MAPK1, MAPK3 [PMID 1330321, 7898932, 7992057, 8223433, 8226933, 8248196 and 68 more].
Each of STAT5A, STAT5B controls expression of CCL2 [PMID 18089573]; CISH [PMID 8665850, 11245630, 11867689, 14627821, 27423467]; FOS [PMID 9680354]; IRF8 [PMID 18342552]; OSM [PMID 8605875, 8665850, 10556323]; PIM1 [PMID 8665850, 10469654, 11867689, 15498859, 15528381, 19345670 and 3 more].
Each of GAB2, PTPN11, SOS1 catalyses a step that precedes the step catalysed by CSF2, CSF2RA, CSF2RB, JAK2, SHC1 [PMID 1652056, 7556092, 7982920, 8052307, 8643691, 9029085 and 34 more]; INPP5D [PMID 1374684, 1381348, 1652056, 2466336, 2833705, 7543144 and 164 more].
GRB2 catalyses a step that precedes the step catalysed by CSF2, CSF2RA, CSF2RB, JAK2, SHC1 [PMID 1652056, 7556092, 7982920, 8052307, 8643691, 9029085 and 34 more]; INPP5D [PMID 1372019, 1374684, 1381348, 1652056, 2466336, 2833705 and 169 more].
Each of HRAS, KRAS, NRAS catalyses a step that precedes the step catalysed by CSF2, CSF2RA, CSF2RB, INPP5D, JAK2, SHC1 [PMID 1652056, 7556092, 7982920, 8052307, 8643691, 9029085 and 34 more].
PIK3CA catalyses a step that precedes the step catalysed by CSF2, CSF2RA, CSF2RB, JAK2, SHC1 [PMID 1652056, 7556092, 7982920, 8052307, 8643691, 8744948 and 36 more]; INPP5D [PMID 1374684, 1381348, 1652056, 2174051, 2466336, 2833705 and 171 more].
PIK3R1 catalyses a step that precedes the step catalysed by CSF2, CSF2RA, CSF2RB, JAK2, SHC1 [PMID 1652056, 7556092, 7982920, 8052307, 8643691, 8744948 and 36 more]; INPP5D [PMID 1372019, 1374684, 1381348, 1652056, 2174051, 2466336 and 176 more].
SHC1 catalyses a step that precedes the step catalysed by INPP5D [PMID 1374684, 1381348, 1652056, 2466336, 2833705, 7543144 and 164 more].
Found in complexes with one another: CSF2, CSF2RA, CSF2RB, GAB2, GRB2, JAK2, PIK3CA, PIK3R1, SHC1 [PMID 7556090, 8112292, 9489702, 9516124, 9716598, 10372961 and 23 more].
Found in complexes with one another: CSF2, CSF2RA, CSF2RB, JAK2, PIK3CA, PIK3R1, SHC1, YWHAZ.
Found in complexes with one another: CSF2, CSF2RA, CSF2RB, GRB2, JAK2, SHC1, SOS1 [PMID 8112292, 9489702, 9716598, 11071869, 11377828, 11777939 and 6 more].
Found in complexes with one another: CSF2, CSF2RA, CSF2RB, INPP5D, JAK2, SHC1.
Found in complexes with one another: CSF2, CSF2RA, CSF2RB, LYN, SYK.
Found in complexes with one another: CSF2, CSF2RA, CSF2RB, JAK2, PTPN11.
Found in complexes with one another: CSF2, CSF2RA, CSF2RB, IKBKB.